Curated chemical-gene interactions, Comparative Toxicogenomics Database
Organism: Rattus norvegicus

The compound results in increased activity of protein:
- Crat (PMID 9920142)

Compound: 2,2-dichloro-12-(p-chlorophenyl)-dodecanoic acid (MeSH C116893)
